EBF3 (EBF transcription factor 3)
Homo sapiens, CollecTRI

Content: signed transcription factor to target gene interactions collected from curated and text-mined resources

Activated targets (1):
- CDKN1A (cyclin dependent kinase inhibitor 1A): ExTRI, TRRUST; PMID 17018599, 19934318

Targets with no sign in the literature, counted as activated by default (8):
- ACKR3 (atypical chemokine receptor 3): ExTRI; PMID 22355284
- HMGN3 (high mobility group nucleosomal binding domain 3): ExTRI; PMID 22355284
- IGF1 (insulin like growth factor 1): ExTRI; PMID 22355284
- LGI1 (leucine rich glioma inactivated 1): ExTRI; PMID 22355284
- LMO3 (LIM domain only 3): ExTRI; PMID 22355284
- PLPP1 (phospholipid phosphatase 1): ExTRI; PMID 22355284
- SLC12A5 (solute carrier family 12 member 5): ExTRI; PMID 22355284
- SLIT2 (slit guidance ligand 2): ExTRI; PMID 22355284
